Possible Homo sapiens genes, matched automatically to the figure's text: MTOR, STAT3, NANOG

Caption: IGF-IR signaling in CSCs-like cells biology. Schematic summary of the IGF-IR signaling in the regulation of CSCs-like cells biology. After long term of EMT-associated factors effects, some of the EMT cells acquire CSCs-like properties with over-activation of IGF-IR signaling. IGF-IR/PI3K/Akt/mTOR signaling pathway activation increases the CSCs population, which promotes EMT process. The activation of IGF/STAT3/Nanog/Slug axis induces the progression of EMT and self-renewal of CSCs. CSCs, cancer stem cells; STAT3, signal transducer and activator of transcription 3; mTOR, mammalian target of rapamycin
Paper: IGF-IR signaling in epithelial to mesenchymal transition and targeting IGF-IR therapy: overview and new insights. Heming Li, et al. Mol Cancer. 2017;16:6. PMC5282886, Fig. 6
Pathway figure: IGF-IR signaling in CSCs-like cells biology
